Reaction: L-histidine (MNXM1107769) + L-lysine (MNXM1364268) + L-glutamine (MNXM37) = H(+) (MNXM1) + Gln-His-Lys (MNXM744707) + 2 H2O (WATER)
Mass and charge balanced.
Compounds:
- L-histidine (MNXM1107769; chebi:57595), C6H9N3O2, charge 0, SMILES [NH3+][C@@H](CC1=CNC=N1)C(=O)[O-]
- L-lysine (MNXM1364268; chebi:32551), C6H15N2O2, charge 1, SMILES [NH3+]CCCC[C@H]([NH3+])C(=O)[O-]
- L-glutamine (MNXM37; chebi:58359), C5H10N2O3, charge 0, SMILES NC(=O)CC[C@H]([NH3+])C(=O)[O-]
- H(+) (MNXM1; mnx:PROTON), H, charge 1, SMILES [H+]
- Gln-His-Lys (MNXM744707; chebi:162200), C17H29N7O5, charge 0, SMILES NCCCC[C@H](NC(=O)[C@H](CC1=CN=CN1)NC(=O)[C@@H](N)CCC(N)=O)C(=O)O
- H2O (WATER; mnx:WATER), H2O, charge 0, SMILES [H]O[H]

The same reaction in each source database:
- BiGG: L-Glutamine + L-Histidine + L-Lysine = 2 H2O H2O + Glutaminyl-Histidyl-Lysine
- VMH: 2 Water + Glutaminyl-Histidyl-Lysine => L-glutamine + L-lysine + L-histidine

Names: Metabolism (Formation/Degradation) of GlnHisLys

Source identifiers: BiGG GLNHISLYSr, VMH GLNHISLYSr
MetaNetX MNXR157784
